Left side:
- 2-hydroxyspirilloxanthin: CHEBI:91227; formula C42H60O3, charge 0; SMILES COC(C)(C)C/C=C/C(C)=C/C=C/C(C)=C/C=C/C(C)=C/C=C/C=C(C)/C=C/C=C(C)/C=C/C=C(C)/C=C/C(O)C(C)(C)OC
- O2 [dioxygen]: CHEBI:15379; formula O2, charge 0; SMILES O=O
- 2 x reduced [2Fe-2S]-[ferredoxin]: GENERIC:10001; reactive part [2Fe-2S](1+) (CHEBI:33738)
- 2 x H(+) [hydron]: CHEBI:15378; formula H, charge 1; SMILES [H+]
Right side:
- 2,2-dihydroxyspirilloxanthin: CHEBI:91228; formula C42H60O4, charge 0; SMILES COC(C)(C)C/C=C/C(C)=C/C=C/C(C)=C/C=C/C(C)=C/C=C/C=C(C)/C=C/C=C(C)/C=C/C=C(C)/C=C/C(O)(O)C(C)(C)OC
- H2O [water]: CHEBI:15377; formula H2O, charge 0; SMILES O
- 2 x oxidized [2Fe-2S]-[ferredoxin]: GENERIC:10000; reactive part [2Fe-2S](2+) (CHEBI:33737)
Reaction SMILES (left to right): COC(C)(C)C/C=C/C(C)=C/C=C/C(C)=C/C=C/C(C)=C/C=C/C=C(C)/C=C/C=C(C)/C=C/C=C(C)/C=C/C(O)C(C)(C)OC.S1[Fe]S[Fe+]1.S1[Fe]S[Fe+]1.O=O.[H+].[H+]>>COC(C)(C)C/C=C/C(C)=C/C=C/C(C)=C/C=C/C(C)=C/C=C/C=C(C)/C=C/C=C(C)/C=C/C=C(C)/C=C/C(O)(O)C(C)(C)OC.S1[Fe+]S[Fe+]1.S1[Fe+]S[Fe+]1.[H]O[H]
Status: approved, chemically balanced.

Enzymes curated in Swiss-Prot (2 proteins, 2 organisms):
- Rhodobacter capsulatus (strain ATCC BAA-309 / NBRC 16581 / SB1003): crtA, Spheroidene monooxygenase (P17055; curator inference; PMID:19136077)
- Rubrivivax gelatinosus (Rhodocyclus gelatinosus) (Rhodopseudomonas gelatinosa): crtA, Spheroidene monooxygenase (Q83YH3; physiological direction left-to-right; curator inference; PMID:19136077)

Literature: PMID:20851979, PMID:19136077

These participants make up RHEA:49344: 2-hydroxyspirilloxanthin + 2 reduced [2Fe-2S]-[ferredoxin] + O2 + 2 H(+) = 2,2-dihydroxyspirilloxanthin + 2 oxidized [2Fe-2S]-[ferredoxin] + H2O
Cross-references: MetaCyc RXN-15627
Comment: RHEA:49344 part of RHEA:33039
